Oxidative phosphorylation in Papio anubis (Olive baboon)

Class: Energy metabolism

Member: Cytochrome c oxidase subunit 5A, mitochondrial, gene COX5A, UniProt B0VYX8
  Location: Mitochondrion inner membrane; Peripheral membrane protein; Matrix side
  Function: Component of the cytochrome c oxidase, the last enzyme in the mitochondrial electron transport chain which drives oxidative phosphorylation. The respiratory chain contains 3 multisubunit complexes succinate dehydrogenase (complex II, CII), ubiquinol-cytochrome c oxidoreductase (cytochrome b-c1 complex, complex III, CIII) and cytochrome c oxidase (complex IV, CIV), that cooperate to transfer electrons derived from NADH and succinate to molecular oxygen, creating an electrochemical gradient over the inner membrane that drives transmembrane transport and the ATP synthase. Cytochrome c oxidase is the component of the respiratory chain that catalyzes the reduction of oxygen to water. Electrons originating from reduced cytochrome c in the intermembrane space (IMS) are transferred via the dinuclear copper A center (CU(A)) of subunit 2 and heme A of subunit 1 to the active site in subunit 1, a binuclear center (BNC) formed by heme A3 and copper B (CU(B)). The BNC reduces molecular oxygen to 2 water molecules using 4 electrons from cytochrome c in the IMS and 4 protons from the mitochondrial matrix.
  Evidence for the pathway: by similarity
Member: Cytochrome c oxidase subunit 8A, mitochondrial, gene COX8A, UniProt Q863G9
  Location: Mitochondrion inner membrane; Single-pass membrane protein
  Function: Component of the cytochrome c oxidase, the last enzyme in the mitochondrial electron transport chain which drives oxidative phosphorylation. The respiratory chain contains 3 multisubunit complexes succinate dehydrogenase (complex II, CII), ubiquinol-cytochrome c oxidoreductase (cytochrome b-c1 complex, complex III, CIII) and cytochrome c oxidase (complex IV, CIV), that cooperate to transfer electrons derived from NADH and succinate to molecular oxygen, creating an electrochemical gradient over the inner membrane that drives transmembrane transport and the ATP synthase. Cytochrome c oxidase is the component of the respiratory chain that catalyzes the reduction of oxygen to water. Electrons originating from reduced cytochrome c in the intermembrane space (IMS) are transferred via the dinuclear copper A center (CU(A)) of subunit 2 and heme A of subunit 1 to the active site in subunit 1, a binuclear center (BNC) formed by heme A3 and copper B (CU(B)). The BNC reduces molecular oxygen to 2 water molecules using 4 electrons from cytochrome c in the IMS and 4 protons from the mitochondrial matrix.
  Evidence for the pathway: by similarity
